Pathway: L-arginine biosynthesis
Organism: Cutaneotrichosporon cutaneum (Yeast) (Trichosporon cutaneum)

Class: Amino-acid biosynthesis

Sub-pathway: carbamoyl phosphate from bicarbonate
Step 1 of 1: Carbamoyl phosphate synthase arginine-specific large chain, gene argA, UniProt P46056, EC 6.3.4.16, 6.3.5.5
  hydrogencarbonate + L-glutamine + 2 ATP + H2O = carbamoyl phosphate + L-glutamate + 2 ADP + phosphate + 2 H(+) [RHEA:18633]
  hydrogencarbonate + NH4(+) + 2 ATP = carbamoyl phosphate + 2 ADP + phosphate + 2 H(+) [RHEA:18029]
  Cofactors: Mg(2+), Mn(2+)
  Location: Mitochondrion
  Function: Large subunit of the arginine-specific carbamoyl phosphate synthase (CPSase). CPSase catalyzes the formation of carbamoyl phosphate from the ammonia moiety of glutamine, hydrogencarbonate, and phosphate donated by ATP, constituting the first step of 2 biosynthetic pathways, one leading to arginine and/or urea and the other to pyrimidine nucleotides. The large subunit (synthetase) binds the substrates ammonia (free or transferred from glutamine from the small subunit), hydrogencarbonate and ATP and carries out an ATP-coupled ligase reaction, activating hydrogencarbonate by forming carboxy phosphate which reacts with ammonia to form carbamoyl phosphate.
  Evidence for the pathway: by similarity
